Relations of Homo sapiens COL26A1 in Comparative Toxicogenomics Database, through Pathway Commons

COL26A1 is affected by 17beta-estradiol [PMID 17962382]; Aflatoxin B2 alpha [PMID 30157460]; Arsenic [PMID 25304211]; Mercury [PMID 25748564]; Resveratrol [PMID 23557933]; aflatoxin B1 [PMID 30157460]; belinostat [PMID 27188386]; benzo[a]pyrene [PMID 27901495, 30157460]; carbamazepine [PMID 25979313]; fulvestrant [PMID 31601247]; lead(0) [PMID 28903495]; propanal [PMID 26079696]; raloxifene hydrochloride [PMID 17962382]; triclosan [PMID 30510588]; valproic acid [PMID 28001369, 29154799].